EC 2.7.1.68: 1-phosphatidylinositol-4-phosphate 5-kinase

Other names: diphosphoinositide kinase; phosphatidylinositol-4-phosphate 5-kinase; phosphatidylinositol 4-phosphate kinase; PIP kinase; PtdIns(4)P-5-kinase; type I PIP kinase
Class: Transferases (EC 2.-.-.-) > Transferring phosphorus-containing groups (EC 2.7.-.-) > Phosphotransferases with an alcohol group as acceptor (EC 2.7.1.-)
Reaction catalysed:
- a 1,2-diacyl-sn-glycero-3-phospho-(1D-myo-inositol 4-phosphate) + ATP = a 1,2-diacyl-sn-glycero-3-phospho-(1D-myo-inositol-4,5-bisphosphate) + ADP + H(+)
Rhea reactions: a 1,2-diacyl-sn-glycero-3-phospho-(1D-myo-inositol 4-phosphate) + ATP = a 1,2-diacyl-sn-glycero-3-phospho-(1D-myo-inositol-4,5-bisphosphate) + ADP + H(+) (RHEA:14425)
Comments:
- This enzyme can also phosphorylate PtdIns3P in the 4-position, and PtdIns, PtdIns3P and PtdIns(3,4)P2 in the 5-position in vitro, but to a lesser extent.
- The last of these reactions occurs in vivo and is physiologically relevant.

Swiss-Prot proteins (26 in 10 organisms):
- Arabidopsis thaliana (Mouse-ear cress): PIP5K1 (Q56YP2), PIP5K2 (Q8L796), PIP5K3 (O48709), PIP5K4 (Q9M1K2), PIP5K5 (Q9SLG9), PIP5K6 (Q9SFB8), PIP5K7 (Q9SUI2), PIP5K8 (Q8RY89), PIP5K9 (Q8L850), PIP5K10 (Q9LMN1), PIP5K11 (Q9M149)
- Drosophila melanogaster (Fruit fly): sktl (Q9W2R3)
- Gallus gallus (Chicken): PIP5K1B (Q5ZJ58)
- Homo sapiens (Human): PIP5K1A (Q99755), PIP5K1B (O14986), PIP5K1C (O60331)
- Mus musculus (Mouse): Pip5k1a (P70182), Pip5k1b (P70181), Pip5k1c (O70161)
- Oryza sativa subsp. japonica (Rice): PIPK1 (Q6EX42)
- Plasmodium falciparum (isolate 3D7): PIP5K (Q8I239)
- Rattus norvegicus (Rat): Pip5k1a (D3ZSI8), Pip5k1b (Q5CZZ9), Pip5k1c (Q5I6B8)
- Saccharomyces cerevisiae (strain ATCC 204508 / S288c) (Baker's yeast): MSS4 (P38994)
- Schizosaccharomyces pombe (strain 972 / ATCC 24843) (Fission yeast): its3 (O13853)
